GLE1 (Homo sapiens): relations recorded in Comparative Toxicogenomics Database
Gene-to-gene relations here were derived automatically, often by joining two papers through a shared chemical. They need not mean that one gene acts on the other.

GLE1 is affected by 17beta-estradiol [PMID 19167446]; 2-methylcholine [PMID 21179406]; Arsenic [PMID 25304211]; CGP 52608 [PMID 28238834]; Enterolactone [PMID 19167446]; Lactic Acid [PMID 30851411]; N(alpha)-methyl-L-tryptophan [PMID 31054353]; acrolein [PMID 32699268]; alpha-pinene [PMID 32699268]; bisphenol A [PMID 31601247]; cisplatin [PMID 27392435]; coumestrol [PMID 19167446]; cyclosporin A [PMID 25562108]; doxorubicin [PMID 29803840]; ethyl methanesulfonate [PMID 23649840]; kojic acid [PMID 16595896]; methyl methanesulfonate [PMID 23649840, 26011545]; ozone [PMID 32699268]; paracetamol [PMID 21420995]; silicon dioxide [PMID 34973136]; volatile organic compound [PMID 32699268].
GLE1 is in a complex with RORA.